Glycerol degradation via glycerol kinase pathway in Herminiimonas arsenicoxydans

Class: Polyol metabolism

Sub-pathway: sn-glycerol 3-phosphate from glycerol
Step 1 of 1: Glycerol kinase, gene glpK (HEAR0215), UniProt A4G1Q7, EC 2.7.1.30
  glycerol + ATP = sn-glycerol 3-phosphate + ADP + H(+) [RHEA:21644]
  Regulation: Inhibited by fructose 1,6-bisphosphate (FBP).
  Function: Key enzyme in the regulation of glycerol uptake and metabolism. Catalyzes the phosphorylation of glycerol to yield sn-glycerol 3-phosphate.
  Evidence for the pathway: by sequence model
